Fuentealb2016 - Genome-scale metabolic reconstruction (iPF215) of Piscirickettsia salmonis LF-89 (BioModels MODEL1610250000): polisacarido
Organism: Piscirickettsia salmonis
1 reaction.

1. amylase (rxn15_c0)
   UDP-glucose → UDP + amylase  (cytoplasm)